YCL019W (SGD:S000000524)
Organism: Saccharomyces cerevisiae S288C
Type: Gene Ontology causal activity model

Annotated activities:
- YCL019W has DNA-directed DNA polymerase activity [sequence similarity: PMID 9582191]
- YCL019W has RNA binding [sequence similarity: PMID 9582191]
- YCL019W has RNA nuclease activity [sequence similarity: PMID 9582191]
- YCL019W has RNA-directed DNA polymerase activity [sequence similarity: PMID 9582191]
- YCL019W acts in retrotransposition [sequence similarity: PMID 9582191]
- YCL019W has peptidase activity [sequence similarity: PMID 9582191]
- YCL019W has zinc ion binding [automatically integrated combinatorial: PMID 30358795]
Other statements:
- YCL019W (located in nucleus) [direct assay: PMID 9448009]
- YCL019W (located in retrotransposon nucleocapsid) [sequence similarity: PMID 9582191]